demethylphylloquinol methyltransferase
Rhea reaction RHEA:40551

Enzyme classification: EC 2.1.1.329, demethylphylloquinol methyltransferase
Equation: demethylphylloquinol + S-adenosyl-L-methionine = phylloquinol + S-adenosyl-L-homocysteine + H(+)
Left side:
- demethylphylloquinol [2-phytyl-1,4-dihydroxynaphthalene]: CHEBI:87844; formula C30H46O2, charge 0; SMILES C/C(=C\Cc1cc(O)c2ccccc2c1O)CCC[C@H](C)CCC[C@H](C)CCCC(C)C
- S-adenosyl-L-methionine [S-adenosyl-L-methionine zwitterion]: CHEBI:59789; formula C15H23N6O5S, charge 1; SMILES C[S+](CC[C@H]([NH3+])C(=O)[O-])C[C@H]1O[C@@H](n2cnc3c(N)ncnc32)[C@H](O)[C@@H]1O
Right side:
- phylloquinol [phyllohydroquinone]: CHEBI:28433; formula C31H48O2, charge 0; SMILES C/C(=C\Cc1c(C)c(O)c2ccccc2c1O)CCC[C@H](C)CCC[C@H](C)CCCC(C)C
- S-adenosyl-L-homocysteine [S-adenosyl-L-homocysteine zwitterion]: CHEBI:57856; formula C14H20N6O5S, charge 0; SMILES Nc1ncnc2c1ncn2[C@@H]1O[C@H](CSCC[C@H]([NH3+])C(=O)[O-])[C@@H](O)[C@H]1O
- H(+) [hydron]: CHEBI:15378; formula H, charge 1; SMILES [H+]
Reaction SMILES (left to right): C/C(=C\CC1=C(O)C2=C(/C=C\C=C/2)C(O)=C1)CCC[C@H](C)CCC[C@H](C)CCCC(C)C.C[S+](CC[C@H]([NH3+])C(=O)[O-])C[C@H]1O[C@@H](N2C=NC3=C2N=CN=C3N)[C@H](O)[C@@H]1O>>C/C(=C\CC1=C(C)\C(O)=C2\C=CC=C\C2=C\1O)CCC[C@H](C)CCC[C@H](C)CCCC(C)C.NC1=NC=NC2=C1N=CN2[C@@H]1O[C@H](CSCC[C@H]([NH3+])C(=O)[O-])[C@@H](O)[C@H]1O.[H+]
Status: approved, chemically balanced.
Gene Ontology function: GO:0052624 2-phytyl-1,4-naphthoquinone methyltransferase activity
Cross-references: MetaCyc RXN-7569

Enzymes curated in Swiss-Prot (8 proteins, 8 organisms):
- Arabidopsis thaliana (Mouse-ear cress): MENG, 2-phytyl-1,4-beta-naphthoquinone methyltransferase, chloroplastic (Q3ED65; experimental; PMID:17082184)
- Nostoc punctiforme (strain ATCC 29133 / PCC 73102): menG, 2-phytyl-1,4-naphtoquinone methyltransferase (B2IUM7; by sequence model)
- Nostoc sp. (strain PCC 7120 / SAG 25.82 / UTEX 2576): menG, 2-phytyl-1,4-naphtoquinone methyltransferase (Q8YLP4; by sequence model)
- Synechococcus elongatus (strain ATCC 33912 / PCC 7942 / FACHB-805) (Anacystis nidulans R2): menG, 2-phytyl-1,4-naphtoquinone methyltransferase (Q31P90; by sequence model)
- Synechococcus sp. (strain ATCC 27144 / PCC 6301 / SAUG 1402/1) (Anacystis nidulans): menG, 2-phytyl-1,4-naphtoquinone methyltransferase (Q5N4X9; by sequence model)
- Synechocystis sp. (strain ATCC 27184 / PCC 6803 / Kazusa): menG, 2-phytyl-1,4-naphtoquinone methyltransferase (P72818; by sequence model)
- Thermosynechococcus vestitus (strain NIES-2133 / IAM M-273 / BP-1): menG, 2-phytyl-1,4-naphtoquinone methyltransferase (Q8DGE4; by sequence model)
- Trichormus variabilis (strain ATCC 29413 / PCC 7937) (Anabaena variabilis): menG, 2-phytyl-1,4-naphtoquinone methyltransferase (Q3MD91; by sequence model)

Literature: PMID:26023160, PMID:11772039, PMID:17082184
